Target: EMC8
Organism: Homo sapiens
Identifier: O43402
Protein name: ER membrane protein complex subunit 8

Regulation collected from pathway and interaction resources:
1. Binding partners, no direction known: EMC2 [HINT, HPRD, HuRI, IntAct, SPIKE; PMID 22119785, 26496610, 32439656, 33236988, 33961781, 35271311, 37196677, 37199759, 38517390, 16189514, 30021884, 32296183, 17145710]

Intercellular roles and location: intracellular